MAP2: pathway-derived functional interactions
Reactome functional interaction network. Organism: Homo sapiens.

MAP2 is acted on by [activation] BRSK1, BRSK2, MARK2.